Mir706 (MGI:MGI:3629678)
GO-CAM causal activity model. Organism: Mus musculus.

Annotated activities:
- Mir706 acts causally upstream of or within sensory perception of sound [expression pattern: PMID 23646144]
- Mir706 acts causally upstream of or within cellular response to leukemia inhibitory factor [expression pattern: PMID 20439489]